Caption: Schematic representation of the proposed resveratrol metabolic pathway based on normalized concentration changes in oxidative compounds.
Paper: A Derivative Method with Free Radical Oxidation to Predict Resveratrol Metabolites by Tandem Mass Spectrometry. Wangta Liu, et al. Curr Anal Chem. 2015 Oct;11(4):300-306. PMC5003074, F6
Pathway figure: Schematic representation of the proposed resveratrol metabolic pathway based on normalized concentration changes in oxidative compounds
